Candidate Homo sapiens genes, from OCR of the figure and alias matching: TLR4, MYD88, IRAK1, IRAK4, TRAF6, IL6, IL18
Candidate Mus musculus genes, from OCR of the figure and alias matching: Tlr4, Myd88, Irak1, Irak4, Traf6, Il1, Il6, Il18

Caption: Presumable effect of bovine lactoferrin (bLf) on the damage-associated molecular pattern (DAMP)–Toll-like receptor 4 (TLR4)–TRAF6–nuclear factor κB (NFκB) signaling pathway. Tissue damage leads to host-derived endogenous DAMPs. The latter activate MyD88-dependent pathway via TLR4 signaling, thus initiating the transcription of cytokines that produce nociception and inflammation. Pre-treatment with bLf prevents inflammation by avoiding the activation of TRAF6, IKK, p38, and p65. This figure was created with Biorender.com (accessed on 25 August 2021).
Paper: Lactoferrin and Its Potential Impact for the Relief of Pain: A Preclinical Approach. Beatriz Godínez-Chaparro, et al. Pharmaceuticals (Basel). 2021 Sep;14(9):868. PMC8468947, F1
Pathway figure: Lactoferrin and Its Potential Impact for the Relief of Pain: A Preclinical Approach
